MNXR150966: 1,4-lactonase

Reaction: H(+) (MNXM1) + 5-hydroxypentanoate (MNXM4395) = gamma-valerolactone (MNXM733968) + H2O (WATER)
Mass and charge balanced.
EC numbers: 3.1.1.25 (1,4-lactonase)

The same reaction in each source database:
- SABIO-RK 12227: H2O + 5-Valerolactone = 5-Hydroxypentanoate
